MNXR155122: Phosphatidate cytidyly transferase(C18:0,C18:0)

Reaction: CDP diacylglycerol(plasmodium,C18:0,C18:0) + diphosphate = Phosphatidic acid(plasmodium,C18:0,C18:0) + CTP
Not balanced or not checked.

The same reaction in each source database:
- BiGG CDS_18_0_18_3 (Phosphatidate cytidyly transferase(C18:0,C18:0)): Diphosphate + CDP diacylglycerol(plasmodium,C18:0,C18:0) = CTP C9H12N3O14P3 + H+ + Phosphatidic acid(plasmodium,C18:0,C18:0)
